MNXR150099: R07868

Reaction: (9S)-hydroperoxy-(10E,12Z,15Z)-octadecatrienoate (MNXM2302) = 9-oxononanoate (MNXM6989) + 3,6-Nonadienal (MNXM726939)
Mass and charge balanced.

The same reaction in each source database:
- KEGG R07868: 9(S)-HPOT <=> 9-Oxononanoic acid + 3,6-Nonadienal
- ModelSEED rxn07658 (R07868): 9(S)-HPOT = 9-Oxononanoic acid + 3,6-Nonadienal
